Organism: Homo sapiens
Source: HGNC, mainclass

Members (3):
1. AGPAT4-IT1, ERC2-IT1, SND1-IT1

Category: Intronic transcripts